Lipoprotein biosynthesis (diacylglyceryl transfer) in Mycobacteroides abscessus (strain ATCC 19977 / DSM 44196 / CCUG 20993 / CIP 104536 / JCM 13569 / NCTC 13031 / TMC 1543 / L948) (Mycobacterium abscessus)

Class: Protein modification

Member: Phosphatidylglycerol--prolipoprotein diacylglyceryl transferase, gene lgt (MAB_2642c), UniProt B1MBV1, EC 2.5.1.145
  L-cysteinyl-[prolipoprotein] + a 1,2-diacyl-sn-glycero-3-phospho-(1'-sn-glycerol) = an S-1,2-diacyl-sn-glyceryl-L-cysteinyl-[prolipoprotein] + sn-glycerol 1-phosphate + H(+) [RHEA:56712]
  Location: Cell membrane; Multi-pass membrane protein
  Evidence for the pathway: by sequence model
